Pathway figure: Hypothetical model explaining the pathway through which mutated htt (mhtt) causes OMM permeabilization
Paper: Defining the role of the Bcl-2 family proteins in Huntington's disease. J Sassone, et al. Cell Death Dis. 2013 Aug;4(8):e772. PMC3763461, F1
Possible Homo sapiens genes, matched automatically to the figure's text: BDNF, BAD, BID, BNIP3, OPA1

Caption: Hypothetical model explaining the pathway through which mutated htt (mhtt) causes OMM permeabilization. Bax activation in HD may depend on the ‘activators' BH3-only proteins and the ‘sensitizers' that bind only to pro-survival proteins Bcl-2 and Bcl-xL. Mutated htt may interact with the Bcl-2 protein network at multiple levels by modulating Bcl-2 expression, inducing Bid accumulation and Bid cleavage, promoting BNip3 activation and increasing non-pBad levels. BimEL accumulation/activation may depend on htt control over BDNF expression or ER stress-induced UPR or both mechanisms
